Relations of Homo sapiens NMT1 in HumanCyc, through Pathway Commons
Pathway Commons derived these pairs by rule from the database's reactions. Any PMIDs belong to those reactions, and may not test the pair.

NMT1 catalyses a step that precedes the step catalysed by AACS [PMID 3006923, 7061490, 7797518, 8124721, 8151761, 9353336 and 5 more]; ABHD14B [PMID 31478652]; ACAA1 [PMID 6766863, 11330072]; ACAA2 [PMID 18371312]; ACAT1 [PMID 5725512, 17371050]; ACAT2 [PMID 15733928]; ACLY [PMID 1371749, 3006923, 7797518, 8124721, 8151761, 9353336 and 9 more]; ACSBG1 [PMID 3006923, 7797518, 8124721, 8151761, 9353336, 9506952 and 4 more]; ACSBG2 [PMID 3006923, 7797518, 8124721, 8151761, 9353336, 9506952 and 4 more]; ACSF3 [PMID 21846720]; ACSL1 [PMID 3006923, 7797518, 8124721, 8151761, 9353336, 9506952 and 4 more]; ACSL3 [PMID 3006923, 7797518, 8124721, 8151761, 9353336, 9506952 and 8 more]; ACSL6 [PMID 3006923, 7797518, 8124721, 8151761, 9353336, 9506952 and 5 more]; ACSM1 [PMID 10434065, 11470804]; ACSM3; ACSM4; ACSM5; ACSM6; ACSS1; ACSS2 [PMID 3006923, 7797518, 8124721, 8151761, 9353336, 9506952 and 2 more]; ACSS3; ALDH1B1; ALDH3A1; ALDH3B1; ALDH3B2.
NMT1 catalyses a step that precedes the step catalysed by ALDH6A1 [PMID 1527093, 10947204]; BCKDHA [PMID 2365818, 3718468, 9621512]; BCKDHB [PMID 2365818, 3718468, 9621512]; CPT1A [PMID 9691089]; CPT1B [PMID 9344464]; CPT1C; CPT2 [PMID 1528846]; DBT [PMID 2365818, 3718468, 9621512]; DHTKD1 [PMID 23141293]; DLD [PMID 2365818, 3718468, 9621512]; HADHB [PMID 7639525]; SCP2 [PMID 10706581]; SLC27A2 [PMID 3006923, 7797518, 8124721, 8151761, 9353336, 9506952 and 7 more]; SLC27A4 [PMID 15653672]; SLC27A5 [PMID 3006923, 7797518, 8124721, 8151761, 9353336, 9506952 and 4 more].
NMT1 controls consumption of myristoyl-CoA(4-).
NMT1 controls production of coenzyme A(4-) [PMID 3006923, 7797518, 8124721, 8151761, 9353336, 9506952 and 1 more].